KBTBD4
Organism: Homo sapiens
Identifier: Q9NVX7
Protein name: Kelch repeat and BTB domain-containing protein 4

Regulation collected from pathway and interaction resources:
Binding partners, no direction known: MPP3 [HPRD, SPIKE; PMID 16169070]

Intercellular roles and location: intracellular